Pathway figure: Intestinal epithelial cells (IECs) apoptosis in an acute and chronic state of intestinal diseases
Paper: Cell death of intestinal epithelial cells in intestinal diseases. Saravanan Subramanian, et al. Sheng Li Xue Bao. ;72(3):308-324. PMC7755516, F1
Possible Homo sapiens genes, matched automatically to the figure's text: TRAF2, TRADD, RIPK1, TRAF5, FADD, NFKB1
Possible Mus musculus genes, matched automatically to the figure's text: Fasl, Traf2, Tradd, Ripk1, Traf5, Fadd, Nfkb1, Nfkb2

Caption: Intestinal epithelial cells (IECs) apoptosis in an acute and chronic state of intestinal diseases. Apoptosis is a crucial factor for preserving gut homeostasis. The apoptotic pathway is mediated by the stimulation of TNFR1 and FAS receptor with receptive ligands TNF and FASL or TRAIL that leading to the activation of NFκB, which turns in the regulation of cell survival, apoptosis, and pro-inflammatory genes expression. A: During the acute intestinal disease state, there is an increase in the activation of NFκB1 survival pathways and it’s mediated pro-inflammatory mediators, which plays a host defensive mechanism in regulating the caspase activity and apoptotic program to remove infected and damaged IECs. B: In meanwhile, during the chronic intestinal disease state, there is an increase in the activation of NFκB2 pro-apoptotic pathways and Caspase-3, -8 and -9 that inhibit the epithelial survival NF-kB1 pathways, provoke strikingly rapid epithelial apoptosis, reduce epithelial proliferation and result in the pathological IECs shedding. This event results in increased intestinal barrier dysfunction and intestine permeability, leading to several acute and chronic intestinal diseases, including sepsis, inflammatory bowel diseases, necrotizing enterocolitis, etc. TNF, tumor necrosis factor; FASL, Fas ligand; TNFR1, tumor necrosis factor receptor 1; TRAIL, TNF-related apoptosis-inducing ligand; TRAILR, TRAIL receptor; RIPK1, receptor-interacting serine/threonine-protein kinase 1; FADD, Fas-associated death domain; TRADD, TNFR1-associated death domain protein; cIAPs, cellular inhibitor of apoptosis proteins; LUBAC, linear ubiquitin chain assembly complex; IKK, the inhibitor of I-κB kinase; NFκB, nuclear factor kappa B; DISC, Death-induced signaling complex; Apaf-1, activating factor 1; Casp, Caspase.
